LINC02752 (Homo sapiens): relations recorded in Comparative Toxicogenomics Database

LINC02752 is affected by S-(1,2-dichlorovinyl)-L-cysteine [PMID 35811015]; lipopolysaccharide [PMID 35811015].